Rrn3 (MGI:MGI:1925255)
Organism: Mus musculus
Type: Gene Ontology causal activity model

Annotated activities:
- Rrn3 has RNA polymerase binding [direct assay: PMID 8413268]
- Rrn3 acts causally upstream of or within transcription initiation at RNA polymerase I promoter (occurs in fibroblast) [mutant phenotype: PMID 15989966]
- Rrn3 acts causally upstream of or within regulation of DNA-templated transcription initiation [direct assay: PMID 8413268]
- Rrn3 acts causally upstream of or within ribosome biogenesis (occurs in fibroblast) [mutant phenotype: PMID 15989966]
- Rrn3 acts causally upstream of or within positive regulation of DNA-templated transcription [direct assay: PMID 8413268]
- Rrn3 acts causally upstream of or within DNA-templated transcription initiation [direct assay: PMID 8413268]
- Rrn3 acts causally upstream of or within cell population proliferation (acts on population of fibroblast) [mutant phenotype: PMID 15989966]
- Rrn3 acts causally upstream of or within homeostasis of number of cells (occurs in embryo) [mutant phenotype: PMID 15989966]
- Rrn3 acts causally upstream of or within cytoplasm organization (occurs in fibroblast) [mutant phenotype: PMID 15989966]
- Rrn3 acts causally upstream of or within negative regulation of intrinsic apoptotic signaling pathway by p53 class mediator [mutant phenotype: PMID 15989966]
- Rrn3 acts causally upstream of or within nucleolus organization (occurs in fibroblast) [mutant phenotype: PMID 15989966]
- Rrn3 acts causally upstream of or within in utero embryonic development [mutant phenotype: PMID 15989966]